Factors and pathways affecting insulin-like growth factor (IGF1)-Akt signaling
Homo sapiens pathway, WikiPathways WP3850
Classified as: insulin-like growth factor signaling pathway; growth factor signaling pathway; signaling pathway; cell of skeletal muscle

The signaling pathway that involves insulin-like growth factor 1 (IGF1), and a variety of other components that affect the pathway, plays an important role in the regulation of skeletal muscle growth. The kinase Akt, or protein kinase B (PKB), is a central component in the pathway and is involved in both muscle synthesis, through mammalian target of rapmycin (mTOR) and glycogen synthase kinase 3B (GSK3B), and muscle degradation, through the transcription factors of the FoxO family. The pathway also involves several feedback loops such as the negative feedback of S6K, phosphorylated by mTORC1, which  inhibits IRS, or the positive feedback of mTORC2, which is necessary to maximize the activation of Akt. A variety of other factors and pathways also influence the IGF1-Akt signaling pathway at various points.

Proteins on this pathway have targeted assays available via the CPTAC Assay Portal

How the pathway is wired:
- IGFBP5 inhibits IGF1
- IGF1 leads to IGF1R
- IGF1R leads to IRS1
- IRS1 leads to PI3K (PIK3CG)
- PI3K (PIK3CG) leads to PDK1
- PDK1 leads to AKT1
- AKT1 inhibits GSK3B
- AKT1 leads to MTOR (dashed line)
- AKT1 inhibits FoxO
- GSK3B inhibits NEB
- GSK3B inhibits EIF2B2
- NEB leads to WASL
- WASL leads to [Actin polymerization & myofibrillogenesis]
- EIF2B2 leads to [Protein synthesis]
- FoxO inhibits mTORC1 complex:MLST8:AKT1S1:RPTOR:DEPTOR:MTOR complex (dashed line)
- FoxO leads to LC3 (MAP1LC3A)
- FoxO leads to MAFbx (FBXO32)
- FoxO leads to MURF1 (TRIM63) (inhibited by PGC1 (PPARGC1A))
- mTORC1 complex:MLST8:AKT1S1:RPTOR:DEPTOR:MTOR complex inhibits SMAD3:SMAD2 complex
- mTORC1 complex:MLST8:AKT1S1:RPTOR:DEPTOR:MTOR complex leads to S6K (RPS6KB1)
- mTORC1 complex:MLST8:AKT1S1:RPTOR:DEPTOR:MTOR complex leads to 4EPB (EIF4E)
- SMAD3:SMAD2 complex inhibits AKT1
- S6K (RPS6KB1) inhibits IRS1
- S6K (RPS6KB1) leads to [Protein synthesis]
- 4EPB (EIF4E) leads to [Protein synthesis]
- LC3 (MAP1LC3A) leads to [Protein degradation]
- MAFbx (FBXO32) leads to FoxO
- MAFbx (FBXO32) inhibits mTORC1 complex:MLST8:AKT1S1:RPTOR:DEPTOR:MTOR complex (dashed line)
- MAFbx (FBXO32) leads to [Protein degradation]
- MURF1 (TRIM63) leads to [Protein degradation]
- TNF leads to TNFRSF1A
- TNFRSF1A leads to JNK
- JNK inhibits IRS1
- ITGB1 leads to ILK
- ILK leads to IGF1R
- PTEN inhibits PI3K (PIK3CG)
- MSTN leads to ACVR2B
- ACVR2B leads to SMAD3:SMAD2 complex
- PLD1 leads to MTOR
- mTORC2 complex:MLST8:MAPKAP1:RICTOR:MTOR complex leads to AKT1
- AMPK (PRKAB1) leads to FoxO
- Amino acid leads to mTORC1 complex:MLST8:AKT1S1:RPTOR:DEPTOR:MTOR complex
- AMPK (PRKAB1) inhibits mTORC1 complex:MLST8:AKT1S1:RPTOR:DEPTOR:MTOR complex
- (TWEAK (TNFSF9), TNF) leads to TNFRSF1A
- TNFRSF1A leads to NFKB1
- NFKB1 leads to MURF1 (TRIM63)

Members (38): GSK3B, PIK3CG, SMAD3, EIF4E, EIF2B2, WASL, PPARGC1A, SMAD2, PRKAB1, MSTN, MLST8, TNFSF9, AKT1, ITGB1, NEB, FBXO32, MAP1LC3A, AKT1S1, TNFRSF1A, TRIM63, IRS1, PLD1, ILK, PDK1, MTOR, RPS6KB1, TNF, PTEN, IGF1R, JNK, RPTOR, IGF1, DEPTOR, IGFBP5, ACVR2B, NFKB1, MAPKAP1, RICTOR

Compounds: Amino acid (CHEBI:33709)

Linked pathways: Actin polymerization & myofibrillogenesis; Protein synthesis; Protein degradation
Diagram labels: Skeletal muscle cell; Myostatin
Notes on components:
- PI3K (PIK3CG): phosphatidlinositol 3-kinase
- WASL: "N-WASP" originally
- FoxO: family of transcription factors
- ITGB1: "Integrin B1" originally
- MAFbx (FBXO32): FBXO32/atrogin-1
- TNFRSF1A: "TNFrec" originally
- IRS1: not sure, because also 2, 3, 4
- MTOR: effect of AKT on MTOR is indirect
- MTOR: Part of two multiprotein complexes, TORC 1 and TORC 2
- IGF1R: "IGF1rec" originally
- IGFBP5: most important of grup of IGF binding proteins that inhibit binding of IGF1 to its receptor
- ACVR2B: "ActRIIB" originally
References:
- Schiaffino S et al. (2011) Regulation of skeletal muscle growth by the IGF1-Akt/PKB pathway: insights from genetic models. Skelet Muscle. PMID 21798082